WASHC5 (Homo sapiens): relations recorded in Comparative Toxicogenomics Database
Pathway Commons computed the links between genes from records about chemicals. Many just mean that two genes share a chemical or a treatment in the cited papers.

WASHC5 has its state changed by AQP7 [PMID 11972053, 32406909]; AQP9 [PMID 11972053, 19341753, 32406909]; AS3MT [PMID 28537708, 32406909]; CTSL [PMID 23968587, 32406909]; GSTO1 [PMID 16930657, 32406909]; PNP [PMID 12928150, 19248796, 32406909]; SLCO1B1 [PMID 16479312, 32406909].
WASHC5 is affected by (-)-epigallocatechin 3-gallate [PMID 22079256]; 2,2',4,4'-Tetrabromodiphenyl ether [PMID 31675489]; 2,4,6-tribromophenol [PMID 31675489]; 4,4'-sulfonyldiphenol [PMID 34186270]; Aflatoxin B2 alpha [PMID 30157460]; Bisphenol B [PMID 34186270]; Lactic Acid [PMID 30851411]; N(alpha)-methyl-L-tryptophan [PMID 31054353]; Resveratrol [PMID 23557933]; acrylamide [PMID 32763439]; aflatoxin B1 [PMID 30157460]; aristolochic acid A [PMID 33212167]; arsenite(3-) [PMID 32406909]; atrazine [PMID 22378314]; auramine O [PMID 28722353]; bisphenol A [PMID 31675489, 34186270]; bisphenol F [PMID 34186270]; cadmium atom [PMID 35301059]; copper(II) sulfate [PMID 19549813]; doxorubicin [PMID 29803840]; hydrogen peroxide [PMID 20044591]; ivermectin [PMID 32959892]; lead(0) [PMID 28903495]; paracetamol [PMID 21420995, 33387578]; potassium chromate [PMID 22079256].
WASHC5 is affected by quercetin [PMID 21632981]; sunitinib [PMID 31533062]; temozolomide [PMID 31758290]; valproic acid [PMID 29154799].
WASHC5 is in a complex with G3BP1.